VPS33B: innate immunity interactions
Curated in InnateDB. Organism: Homo sapiens.

APP interacts with VPS33B (physical association). protein array, PMID 21832049